SEED subsystem: Pterin carbinolamine dehydratase

Pterin-4a-carbinolamine dehydratases (PCDs) recycle oxidized pterin cofactors generated by aromatic amino acid hydroxylases (AAHs). PCDs are known biochemically only from animals and one bacterium, but PCD-like proteins (COG2154 in the Clusters of Orthologous Groups [COGs] database) are encoded by many plant and microbial genomes. However, many of these genomes encode no AAH homologs, making the annotation of COG2154 proteins as PCDs questionable. Moreover, some COG2154 proteins lack canonical residues that are catalytically important in mammalian PCDs.

DOE Plant-Prokaryote project SUMMARY:
In the course of the DOE Plant-Prokaryote project diverse COG2154 proteins of plant, fungal, protistan, and prokaryotic origin were tested for PCD activity by functional complementation in Escherichia coli (Naponelli et al., 2008). All 10 microbial COG2154 proteins tested had PCD activity; six of these came from genomes with no AAH, and six were noncanonical. Organisms having a functional PCD but no AAH partner include angiosperms, yeast, and various prokaryotes. In these cases, PCD presumably has another function.

One hypothesis is that PCD facilitates the regeneration of chemically oxidized pterins. Besides AAH cofactors, another common type of pterin is the molybdenum cofactor (Moco) and its precursors (e.g. molybdopterin). Moco occurs in all life's kingdoms and is essential for about 40 enzymes, four of which occur in plants (Schwarz and Mendel, 2006). It is very sensitive to oxidation (Rajagopalan and Johnson, 1992). Moco has a ring structure that is electronically equivalent to a tetrahydropterin. Furthermore, some genomic evidence suggests a role for COG2154 proteins in Moco metabolism (Naponelli et al., 2008). Analysis of the genomic context of COG2154 genes in bacteria with no AAH reveals one embedded in molybdopterin synthesis gene clusters in Mycobacterium species and translationally coupled to moaC. A COG2154 gene is also next to moaC in some proteobacteria (Naponelli et al., 2008). Indeed, COG2154 sequences in GenBank are occasionally annotated as "putative molybdopterin biosynthesis protein." An ancillary role in molybdopterin cofactor metabolism in Arabidopsis was supported by demonstrating significantly lowered activities of two molybdoenzymes in PCD knockout mutants. Besides this role, we propose that partnerless PCDs support the function of as yet unrecognized pterin-dependent enzymes.

Another possibility is that in organisms with functional PCD but no AAH PCD supports the function of as yet unrecognized pterin-dependent enzymes. The search for unknown genes clustered with PCD in such organisms in currently under way

References

1.Naponelli V, Noiriel A, Ziemak MJ, Beverley SM, Lye LF, Plume AM, Botella JR, Loizeau K, Ravanel S, Rébeillé F, de Crécy-Lagard V, Hanson AD. Phylogenomic and functional analysis of pterin-4a-carbinolamine dehydratase family (COG2154) proteins in plants and microorganisms. Plant Physiol. 2008 Apr;146(4):1515-27. PMID: 18245455

2. Rajagopalan KV, Johnson JL (1992) The pterin molybdenum cofactors. J Biol Chem 267: 10199–10202

3. Schwarz G, Mendel RR (2006) Molybdenum cofactor biosynthesis and molybdenum enzymes. Annu Rev Plant Biol 57: 623–647